Organism: Arabidopsis thaliana
Source: AraCyc PMN 17

Reactions in order:
1. oxaloacetate [out] => oxaloacetate [in]
   no enzyme is linked to this step in the database
   follows step 3
2. (S)-malate [in] => (S)-malate [out]
   no enzyme is linked to this step in the database
   follows step 3
3. (S)-malate + NAD+ <=> oxaloacetate + NADH + H+ (EC 1.1.1.37)
   enzyme: (S)-malate dehydrogenase (NAD(+), oxaloacetate-forming), encoded by AT3G53910, AT5G43330
   enzyme: Malate dehydrogenase 1, cytoplasmic, encoded by c-NAD-MDH1 (AT1G04410); evidence: PMID 15923328
   enzyme: malate dehydrogenase, encoded by PMDH2 (AT5G09660); located in peroxisome; evidence: PMID 17376163. Note: The cDNA encoding a peroxisomal malate dehydrogenase (PMDH2) was identified and characterized in Arabidopsis thaliana. It could be demonstrated that the enzyme is involved in fatty acid β-oxidation through providing NAD to the enzymatic conversion of fatty acyl CoA to acetyl CoA. The enzyme does not participate directly in the glyoxylate cycle as previously discussed [PMID 17376163].
   enzyme: malate dehydrogenase (NAD), encoded by pNAD-MDH (AT3G47520); located in chloroplast; evidence: PMID 9774405. Note: The protein encoded by the Arabidopsis thaliana MDH gene was expressed in E. coli. Crude extracts were shown to have malate dehydrogenase activity [PMID 9774405]. The protein was shown to be found in chloroplasts [PMID 9774405].
   enzyme: malate dehydrogenase, encoded by pNAD-MDH (AT3G47520); located in chloroplast; evidence: PMID 9774405. Note: The protein encoded by the Arabidopsis thaliana MDH gene was expressed in E. coli. Crude extracts were shown to have malate dehydrogenase activity [PMID 9774405]. The protein was shown to be found in chloroplasts [PMID 9774405].
   enzyme: malate dehydrogenase, encoded by mMDH2 (AT3G15020); located in mitochondrion; evidence: PMID 20876337. Note: mMDH2 is one of two mitochondrial malate dehydrogenases in Arabidopsis thaliana. Although an mdh2-1 mutant does not have an obviously aberrant phenotype, an mmdh1-2 mmdh2-1 double mutant has lower levels of leaf malate dehydrogenase activity (40% reduction) compared to an mmdh1-2 mutant (30% reduction), suggesting that both mMDH1 and mMDH2 are active malate dehydrogenases in Arabidopsis [PMID 20876337]. The larger contribution of mMDH1 to the malate dehydrogenase activity is consistent with it being the major isoform found in mitochondria according to proteomic analyses [PMID 18385124, 11743115]. The exclusive mitochondrial localization of these two MDH family members is further supported by the observation thatmmdh1-2 mmdh2-1 double mutants have no detectable mitochondrial malate dehydrogenase activity [PMID 20876337]. They have several other abnormalities, such as slow growth, reduced mitochondrial oxidation, and reduced net carbon dioxide assimilation [PMID 20876337]. Some aspects of the mmdh1-2 mmdh2-1 double mutant's phenotype indicate that the mMDHs in Arabidopsis may act primarily on OAA to promote malate formation in vivo[PMID 20876337].
   enzyme: Malate dehydrogenase 3, cytoplasmic, encoded by c-NAD-MDH3 (AT5G56720); evidence: PMID 15923328, 18820081
   enzyme: malate dehydrogenase, encoded by mMDH1 (AT1G53240); located in mitochondrion; evidence: PMID 20876337. Note: mMDH1 is one of two mitochondrial malate dehydrogenases in Arabidopsis thaliana, based on a mutant analysis that shows a 30% reduction in total leaf malate dehydrogenase activity in mmdh1-2 mutants. In addition, an mmdh1-2 mmdh2-1 double mutant has 40% lower levels of leaf malate dehydrogenase activity suggesting that both mMDH1 and mMDH2 are active malate dehydrogenases in Arabidopsis [PMID 20876337]. The larger contribution of mMDH1 to the malate dehydrogenase activity is consistent with it being the major isoform found in mitochondria according to proteomic analyses [PMID 18385124, 11743115]. The activity of this enzyme was additionally demonstrated when reintroduction of 35S:mMDH1 into the double mutant restored whole leaf malate dehydrogenase activity [PMID 20876337]. The exclusive mitochondrial localization of these two MDH family members is further supported by the observation thatmmdh1-2 mmdh2-1 double mutants have no detectable mitochondrial malate dehydrogenase activity [PMID 20876337]. They have several other abnormalities, such as slow growth, reduced mitochondrial oxidation, and reduced net carbon dioxide assimilation [PMID 20876337]. Some aspects of the mmdh1-2 mmdh2-1 double mutant's phenotype indicate that the mMDHs in Arabidopsis may act primarily on OAA to promote malate formation in vivo[PMID 20876337].
   enzyme: malate dehydrogenase, encoded by PMDH1 (AT2G22780); located in peroxisome; evidence: PMID 17376163. Note: The cDNA encoding a peroxisomal malate dehydrogenase (PMDH1) was identified and characterized in Arabidopsis thaliana. It could be demonstrated that the enzyme is involved in fatty acid β-oxidation through providing NAD to the enzymatic conversion of fatty acyl CoA to acetyl CoA. The enzyme does not participate directly in the glyoxylate cycle as previously discussed [PMID 17376163].
   follows step 1

Genes (11): AT3G53910, c-NAD-MDH2, c-NAD-MDH1, PMDH2, MDH, mMDH2, c-NAD-MDH3, mMDH1, PMDH1, cMDH, cyMDH

The pathway described above is: malate-oxaloacetate shuttle I

Identifier: PWY-7047
Pathway class: Malate-oxaloacetate Shuttle
References: PMID 14671011, 15388227, 11773530

Summary:
Several shuttles exit in cells to transfer and balance reducing equivalents, NAD(P)/NAD(P)H, between different subcellular locations where the reducing equivalents are necessary for different metabolism to continue. Such shuttles include the G3P suttle, the malate/aspartate shuttle, and the malate/oxaloacetate shuttle (depicted here). This pathway transports reducing equivalent (NAD/NADH) between the cytosol and the mitochondrion, and involves a cytosolic malate dehydrogenase (MDH) [PMID 15388227], an oxaloacetate/malate antiporter in the mitochondrial membrane [PMID 14671011], and a mitochondrial MDH [PMID 11773530]. In the cytosol, oxaloacetate is reduced to malate by electrons from NADH. Malate is then transported into the mitochondrial matrix via an oxaloacetate/malate antiporter. Inside the mitochondrion, malate is oxidized by NAD+ back to oxaloacetate forming NADH. Oxaloacetate is transported back to the cytosol by the oxaloacetate/malate antiporter. In this way, NADH is transferred from cytosol into mitochondria. The existing of such a shuttle has been reported in wheat and potato [PMID 14671011]. It was shown that in the wheat or potato mitochondria, at low physiological NADH concentrations, the malate/oxaloacetate shuttle operated at a high efficiency, with a rate limited by the oxaloacetate/malate antiporter, whereas the presence of either malate/aspartate or G3P shuttle was not observed.
